nebicapone
Mus musculus, Comparative Toxicogenomics Database, MeSH C433466

Nebicapone results in decreased activity of protein:
- Comt (PMID 20334432)
